Pathway figure: Lipidomics and Transcriptome Reveal the Effects of Feeding Systems on Fatty Acids in Yak’s Meat
Paper: Lipidomics and Transcriptome Reveal the Effects of Feeding Systems on Fatty Acids in Yak’s Meat. Lin Xiong, et al. Foods. 2022 Sep;11(17):2582. PMC9455248, F5
Possible Homo sapiens genes, matched automatically to the figure's text: FASN, ME1, SLC27A2, SCD, ACAA1
Possible Mus musculus genes, matched automatically to the figure's text: Fasn, Me1, Slc27a2

Caption: The regulation of genes to lipid metabolism in yak’s LD by the joint analysis of the lipidomics and transcriptome. Oval, box, text without borders represent the crucial DEGs, metabolic pathway or signaling pathway and crucial SDLs. →: regulate or result in.
